Type: protein family
Organism: Homo sapiens

Curated causal relations that act on it:
Interferon-type-I (protein family: IFNA1, IFNA2, IFNA10, IFNA7, IFNA21, IFNA5, IFNA14, IFNA17, IFNB1, IFNW1, IFNA6, IFNA4, IFNA16, IFNA8, IFNK) increases the expression of [this protein family] by transcriptional regulation (indirect).
  Evidence (PMID 25599080; Homo sapiens): The IFITM (interferon-induced transmembrane) proteins comprise a family of interferon-induced antiviral cell-intrinsic restriction factors with high constitutive expression in many cells, including barrier epithelial cells. As their names imply, the expression of human IFITM1, IFITM2, and IFITM3 is also strongly upregulated by both type I and type II interferons

Regulated entity: IFITMs
Identifier: SIGNOR-PF49
Members: IFITM5, IFITM1, IFITM3, IFITM2